dnai1.1 (ZFIN:ZDB-GENE-040910-7)
Organism: Danio rerio
Type: Gene Ontology causal activity model

Annotated activities:
- dnai1.1 acts causally upstream of or within determination of heart left/right asymmetry [genetic interaction: PMID 26918822]